EC 3.1.3.43: [pyruvate dehydrogenase (acetyl-transferring)]-phosphatase (BRENDA) (part 2 of 2)

Roche, T.E.; Hiromasa, Y.; Turkan, A.; Gong, X.; Peng, T.; Yan, X.; Kasten, S.A.; Bao, H.; Dong, J. Essential roles of lipoyl domains in the activated function and control of pyruvate dehydrogenase kinases and phosphatase isoform 1 (2003), Eur. J. Biochem., 270, 1050-1056.
Organisms: Mammalia
Protein: two isoforms
Metals and ions: Mg2+ (required, Km-value of PDP1 is 2 mM in absence and 0.4 mM in presence of spermine, Km-value of PDP2 is 16 mM in absence and 3 mM in presence of spermine)
Activators (+): Ca2+ (stimulates PDP1 at micromolar concentrations); overview on interactions of Ca2+, Mg2+, spermine, and enzyme subunits; spermine (reduces Km-value for Mg2+)
Source tissue: adipose tissue (PDP2)
Subunits: heterodimer (PDP1, 1 * 52000, catalytic subunit,+ 1 * 69000, regulatory subunit, overview); overview on interactions and binding of subunits
Molecular weight: 52000 Da (PDP1, 1 * 52000, catalytic subunit,+ 1 * 69000, regulatory subunit, overview); 69000 Da (PDP1, 1 * 52000, catalytic subunit,+ 1 * 69000, regulatory subunit, overview)

Jacobia, S.J.; Korotchkina, L.G.; Patel, M.S. Differential effects of two mutations at arginine-234 in the alpha subunit of human pyruvate dehydrogenase (2001), Arch. Biochem. Biophys., 395, 121-128.
Organisms: Homo sapiens
Substrates and products: dephosphorylation of substrate and substrate mutants R234Q, R234G occurs at similar rates at phosphorylation sites 1 and 2, the rate of dephosphorylation of site 3 is about 50% of wild type in substrate mutant R234Q; [pyruvate dehydrogenase (lipoamide)]-phosphate + H2O -> [pyruvate dehydrogenase (lipoamide)] + phosphate

Patel, M.S.; Korotchkina, L.G. The biochemistry of the pyruvate dehydrogenase complex (2003), Biochem. Mol. Biol. Educ., 31, 5-15.
Organisms: Mammalia
Protein: isoforms PDP1, PDP2
Reaction and mechanism: [pyruvate dehydrogenase (acetyl-transferring)] phosphate + H2O = [pyruvate dehydrogenase (acetyl-transferring)] + phosphate (mechanism, overview)
Substrates and products: [pyruvate dehydrogenase (lipoamide)]-phosphate + H2O -> [pyruvate dehydrogenase (lipoamide)] + phosphate
Metals and ions: Ca2+ (activates, facilitates binding to substrate); Mg2+ (required, PDP2 is less sensitive to Mg2+ concentration than PDP1)
Activators (+): spermine (activates)
Source tissue: adipose tissue (high level of PDP2); liver (high level of PDP2); skeletal muscle (high level of PDP1)
Subunits: heterodimer (catalytic subunit beloging to the phosphatase 2C class plus regulatory subunit, a flavoprotein, overview, there are two isoforms of the catalytic subunit+++)
Application: medicine (overview, role of enzyme in diabetes and starvation)
Names used: PDP; PDP1; PDP2

Karpova, T.; Danchuk, S.; Kolobova, E.; Popov, K.M. Characterization of the isozymes of pyruvate dehydrogenase phosphatase: implications for the regulation of pyruvate dehydrogenase activity (2003), Biochim. Biophys. Acta, 1652, 126-135.
Organisms: Rattus norvegicus
Protein: recombinant enzyme
Reaction and mechanism: [pyruvate dehydrogenase (acetyl-transferring)] phosphate + H2O = [pyruvate dehydrogenase (acetyl-transferring)] + phosphate (mechanism, difference in specificity of isoforms)
Substrates and products: different conditions for binding of isoforms to substrate, both isoforms can dephosphorylate all three phosphorylation sites of substrate in a random mechanism
Activators (+): Ca2+ (for isozyme PDP1c, simultaneous presence of Ca2+ and E2 component of substrate is required)

Karpova, T.; Danchuk, S.; Huang, B.; Popov, K.M. Probing a putative active site of the catalytic subunit of pyruvate dehydrogenase phosphatase 1 (PDP1c) by site-directed mutagenesis (2004), Biochim. Biophys. Acta, 1700, 43-51.
Organisms: Rattus norvegicus
Substrates and products: p-nitrophenyl phosphate + H2O -> p-nitrophenol + phosphate
Metals and ions: Ca2+ (required for binding of catalytic subunit); Mg2+ (required, Km-value about 0.3-0.5 mM)
KM: 29.3 mM for p-nitrophenyl phosphate (pH 7.8, wild type enzyme); 48.9 mM for p-nitrophenyl phosphate (pH 7.8, D445A mutant); 55.1 mM for p-nitrophenyl phosphate (pH 7.8, N49A mutant)
Variants: D445A (almost complete loss of activity); D54A (almost complete loss of activity); N49A (38% of activity of wild type)

Huang, B.; Wu, P.; Popov, K.M.; Harris, R.A. Starvation and diabetes reduce the amount of pyruvate dehydrogenase phosphatase in rat heart and kidney (2003), Diabetes, 52, 1371-1376.
Organisms: Rattus norvegicus
Source tissue: brain (high level of isoform PDP1 and PDP2); heart (high level of isoform PDP1 and PDP2); kidney (high level of isoform PDP2); liver (high level of isoform PDP2); testis (high level of isoform PDP1)
Application: medicine (starvation and streptozotocin-induced diabetes cause decrease in isoform PDP2 activity and protein amount in heart and kidney, refeeding and insulin treatment resp. restore)

Turkan, A.; Gong, X.; Peng, T.; Roche, T.E. Structural requirements within the lipoyl domain for the Ca2+-dependent binding and activation of pyruvate dehydrogenase phosphatase isoform 1 or its catalytic subunit (2002), J. Biol. Chem., 277, 14976-14985.
Organisms: Bos taurus
Reaction and mechanism: [pyruvate dehydrogenase (acetyl-transferring)] phosphate + H2O = [pyruvate dehydrogenase (acetyl-transferring)] + phosphate (mechanism)
Activators (+): inner lipoyl domain of dihydrolipoyl acetyltransferase (component of substrate complex, structural requirements for binding and activation)

Soo Choi, W.; Yan, J.; McCarthy, D.B.; Hee Park, S.; Reed, L.J. One-step purification of the recombinant catalytic subunit of pyruvate dehydrogenase phosphatase (2000), Protein Expr. Purif., 20, 128-131.
Organisms: Bos taurus
Protein: recombinant catalytic subunit
Substrates and products: [pyruvate dehydrogenase (lipoamide)]-phosphate + H2O -> [pyruvate dehydrogenase (lipoamide)] + phosphate
Subunits: 50000, catalytic subunit, SDS-PAGE
Molecular weight: 50000 Da (50000, catalytic subunit, SDS-PAGE)
Purification: recombinant catalytic subunit, one-step affinity chromatographic method

Korotchkina, L.G.; Sidhu, S.; Patel, M.S. R-lipoic acid inhibits mammalian pyruvate dehydrogenase kinase (2004), Free Radic. Res., 38, 1083-1092.
Organisms: Rattus norvegicus
Substrates and products: [pyruvate dehydrogenase (lipoamide)]-phosphate + H2O -> [pyruvate dehydrogenase (lipoamide)] + phosphate
Inhibitors (-): (R)-dehydrolipoic acid (30% inhibition at 5 mM on phosphorylation at site 1 of E1, 20% inhibition at 5 mM on phosphorylation at site 2 of E1, 25% inhibition at 5 mM on phosphorylation at site 3 of E1); (R)-lipoic acid (30% inhibition at 5 mM on phosphorylation at site 1 of E1, 20% inhibition at 5 mM on phosphorylation at site 2 of E1, 25% inhibition at 5 mM on phosphorylation at site 3 of E1); (S)-lipoic acid (30% inhibition at 5 mM on phosphorylation at site 1 of E1, 20% inhibition at 5 mM on phosphorylation at site 2 of E1, 25% inhibition at 5 mM on phosphorylation at site 3 of E1)
Cloning: expression in Escherichia coli BL21
Names used: PDP1; PDP2; pyruvate dehydrogenase phosphatase

Turkan, A.; Hiromasa, Y.; Roche, T.E. Formation of a complex of the catalytic subunit of pyruvate dehydrogenase phosphatase isoform 1 (PDP1c) and the L2 domain forms a Ca2+ binding site and captures PDP1c as a monomer (2004), Biochemistry, 43, 15073-15085.
Organisms: Bos taurus
Substrates and products: [pyruvate dehydrogenase (lipoamide)]-phosphate + H2O -> [pyruvate dehydrogenase (lipoamide)] + phosphate
Metals and ions: Ca2+ (increase in Mg2+ concentration decreases the Ca2+ concentration needed for half-maximal activation of PDB1 from 3 microM to 1 microM); Mg2+ (increase in Mg2+ concentration decreases the Ca2+ concentration needed for half-maximal activation of PDB1 from 3 microM to 1 microM)
Names used: PDP1; pyruvate dehydrogenase phosphatase

Chen, H.B.; Shen, J.; Ip, Y.T.; Xu, L. Identification of phosphatases for Smad in the BMP/DPP pathway (2006), Genes Dev., 20, 648-653.
Organisms: Drosophila melanogaster, Homo sapiens
Substrates and products: [mothers against decapentaplegic]-phosphate + H2O -> [mothers against decapentaplegic] + phosphate (PDP1 directly dephosphorylates mothers against decapentaplegic (MAD) and inhibits signal transduction of decapentaplegic (DPP)) [Drosophila melanogaster]; [pyruvate dehydrogenase (acetyl-transferring)] phosphate + H2O -> [pyruvate dehydrogenase (acetyl-transferring)] + phosphate [Drosophila melanogaster, Homo sapiens]
Localisation: cytosol [Drosophila melanogaster]; mitochondrion [Drosophila melanogaster]; nucleus [Drosophila melanogaster]
Source tissue: HEK-293T cell [Homo sapiens]; HeLa cell [Homo sapiens]; S2 cell [Drosophila melanogaster]
Variants: D93A (loss of phosphatase activity) [Drosophila melanogaster]
Cloning: expression in S2 cells as GFP-construct [Drosophila melanogaster]; GST-fusion protein, expression in S2 cell line [Drosophila melanogaster]
Application: molecular biology (pyruvate dehydrogenase phosphatase acts as a Smad phosphatase and plays a key role in decapentaplegic signalling pathways, reduced Smad1 dephosphorylation after neutralisation of PDP1 or PDP2 with SiRNA) [Drosophila melanogaster]; molecular biology (pyruvate dehydrogenase phosphatase acts as a Smad1 phosphatase and plays a key role in TGF-b signalling pathways) [Homo sapiens]
Names used: PDP [Drosophila melanogaster]; PDP1 [Drosophila melanogaster, Homo sapiens]; PDP2 [Homo sapiens]; pyruvate dehydrogenase phosphatase [Drosophila melanogaster, Homo sapiens]; [pyruvate dehydrogenase (acetyl-transferring)]-phosphatase [Drosophila melanogaster, Homo sapiens]

Maj, M.C.; MacKay, N.; Levandovskiy, V.; Addis, J.; Baumgartner, E.R.; Baumgartner, M.R.; Robinson, B.H.; Cameron, J.M. Pyruvate dehydrogenase phosphatase deficiency: identification of the first mutation in two brothers and restoration of activity by protein complementation (2005), J. Clin. Endocrinol. Metab., 90, 4101-4107.
Organisms: Homo sapiens
Substrates and products: [pyruvate dehydrogenase (lipoamide)]-phosphate + H2O -> [pyruvate dehydrogenase (lipoamide)] + phosphate (pyruvate dehydrogenase activity is only 25% in patients carrying a deletion mutation of L213 of PDP1)
Metals and ions: Ca2+ (2 mM required for optimal phosphorylase activity)
Cloning: His-tag fusion protein, expression in Escherichia coli BL21(DE3)
Purification: 75% purity after Ni-affinity chromatography
Names used: PDP1; pyruvate dehydrogenase phosphatase

Bajotto, G.; Murakami, T.; Nagasaki, M.; Tamura, T.; Tamura, N.; Harris, R.A.; Shimomura, Y.; Sato, Y. Downregulation of the skeletal muscle pyruvate dehydrogenase complex in the otsuka long-evans tokushima fatty rat both before and after the onset of diabetes mellitus (2004), Life Sci., 75, 2117-2130.
Organisms: Rattus norvegicus
Protein: Long-Evans Tokushima Otsuka (LETO) rat; Otsuka Long-Evans Tokushima Fatty (OLETF) rat, spontaneously diabetic
Natural substrates and products: [pyruvate dehydrogenase (lipoamide)]-phosphate + H2O -> [pyruvate dehydrogenase (lipoamide)] + phosphate
Source tissue: skeletal muscle cell (mRNA expression); skeletal muscle cell (lower mRNA expression compared to non diabetic control animals)
Names used: PDP1; pyruvate dehydrogenase phosphatase

Piccinini, M.; Mostert, M.; Alberto, G.; Ramondetti, C.; Novi, R.F.; Dalmasso, P.; Rinaudo, M.T. Down-regulation of pyruvate dehydrogenase phosphatase in obese subjects is a defect that signals insulin resistance (2005), Obes. Res., 13, 678-686.
Organisms: Homo sapiens
Natural substrates and products: [pyruvate dehydrogenase (lipoamide)]-phosphate + H2O -> [pyruvate dehydrogenase (lipoamide)] + phosphate
Source tissue: lymphocyte (PDP1 is downregulated in obese subjects)
Names used: PDP1; pyruvate dehydrogenase phosphatase

Krause-Buchholz, U.; Gey, U.; Wuenschmann, J.; Becker, S.; Roedel, G. YIL042c and YOR090c encode the kinase and phosphatase of the Saccharomyces cerevisiae pyruvate dehydrogenase complex (2006), FEBS Lett., 580, 2553-2560.
Organisms: Saccharomyces cerevisiae, Saccharomyces cerevisiae BY4741
Protein: wild type strain BY4741, mutant strain yor090c lacking pyruvate dehydrogenase phosphatase [Saccharomyces cerevisiae]
Substrates and products: [pyruvate dehydrogenase (acetyl-transferring)] phosphate + H2O -> [pyruvate dehydrogenase (acetyl-transferring)] + phosphate [Saccharomyces cerevisiae, Saccharomyces cerevisiae BY4741]
Localisation: mitochondrion [Saccharomyces cerevisiae]
Application: molecular biology (pyruvate dehydrogenase complex in yeast is regulated by the PDH phosphatase Yor090cp) [Saccharomyces cerevisiae]
Names used: PDP [Saccharomyces cerevisiae]; pyruvate dehydrogenase phosphatase [Saccharomyces cerevisiae]; Yor090cp [Saccharomyces cerevisiae]; [pyruvate dehydrogenase (acetyl-transferring)]-phosphatase [Saccharomyces cerevisiae]

Leblanc, P.J.; Harris, R.A.; Peters, S.J. Skeletal muscle fiber type comparison of pyruvate dehydrogenase phosphatase activity and isoform expression in fed and food-deprived rats (2007), Am. J. Physiol. Endocrinol. Metab., 292, E571-E576.
Organisms: Rattus norvegicus, Rattus norvegicus Sprague-Dawley
Protein: Sprague-Dawley [Rattus norvegicus, Rattus norvegicus Sprague-Dawley]
Substrates and products: [pyruvate dehydrogenase (acetyl-transferring)] phosphate + H2O -> [pyruvate dehydrogenase (acetyl-transferring)] + phosphate [Rattus norvegicus, Rattus norvegicus Sprague-Dawley]
Specific activity: 0.000001 µmol/min/mg (in white gastrocnemius muscles, wet tissue) [Rattus norvegicus]; 0.0000015 µmol/min/mg (in soleus muscles, wet tissue) [Rattus norvegicus]; 0.000002 µmol/min/mg (in red gastrocnemius muscles in food-deprived rats, wet tissue) [Rattus norvegicus]; 0.0000025 µmol/min/mg (in red gastrocnemius muscles, wet tissue) [Rattus norvegicus]; 0.0044 µmol/min/mg (in soleus muscles, in food-deprived rats, extracted mitochondrial protein) [Rattus norvegicus]; 0.005 µmol/min/mg (in soleus muscles, extracted mitochondrial protein) [Rattus norvegicus]; 0.0051 µmol/min/mg (in white gastrocnemius, in food-deprived rats, extracted mitochondrial protein) [Rattus norvegicus]; 0.0057 µmol/min/mg (in red gastrocnemius, in food-deprived rats, extracted mitochondrial protein) [Rattus norvegicus]; 0.0058 µmol/min/mg (in white gastrocnemius, extracted mitochondrial protein) [Rattus norvegicus]; 0.0066 µmol/min/mg (in red gastrocnemius, extracted mitochondrial protein) [Rattus norvegicus]
Localisation: mitochondrion [Rattus norvegicus]
Source tissue: skeletal muscle (soleus slow-twitch oxidative, RG, red gastrocnemius fast-twitch oxidative glycolytic, and WG, white gastrocnemius fast-twitch glycolytic muscles) [Rattus norvegicus]
Names used: PDP [Rattus norvegicus]; PDP1 [Rattus norvegicus]; PDP2 [Rattus norvegicus]; pyruvate dehydrogenase phosphatase [Rattus norvegicus]; [pyruvate dehydrogenase (acetyl-transferring)]-phosphatase [Rattus norvegicus]

Hill, C.S. Turning off Smads: identification of a Smad phosphatase (2006), Dev. Cell, 10, 412-413.
Organisms: Drosophila melanogaster, Mammalia
Substrates and products: [pyruvate dehydrogenase (acetyl-transferring)] phosphate + H2O -> [pyruvate dehydrogenase (acetyl-transferring)] + phosphate [Drosophila melanogaster, Mammalia]
Source tissue: S2 cell [Drosophila melanogaster]
Application: molecular biology (pyruvate dehydrogenase phosphatase acts as a Smad1 phosphatase and plays a key role Decapentaplegic signalling pathways) [Drosophila melanogaster]; molecular biology (pyruvate dehydrogenase phosphatase acts as a Smad1 phosphatase and plays a key role TGF-b signalling pathways) [Mammalia]
Names used: PDP [Drosophila melanogaster, Mammalia]; pyruvate dehydrogenase phosphatase [Drosophila melanogaster, Mammalia]; [pyruvate dehydrogenase (acetyl-transferring)]-phosphatase [Drosophila melanogaster, Mammalia]

Vassylyev, D.G.; Symersky, J. Crystal structure of pyruvate dehydrogenase phosphatase 1 and its functional implications (2007), J. Mol. Biol., 370, 417-426.
Organisms: Rattus norvegicus
Protein: Pdp1 (O88483)
Substrates and products: [pyruvate dehydrogenase (acetyl-transferring)] phosphate + H2O -> [pyruvate dehydrogenase (acetyl-transferring)] + phosphate
Metals and ions: Ca2+ (PDP1 is highly enhanced through Ca2+-dependent binding of PDP1c to the inner lipoyl domain L2 of the dihydrolipoyl acetyltransferase E2); Mg2+ (required at five active site residues)
Molecular weight: 52600 Da (PDP1c); 96000 Da (PDP1r)
Crystal structure: PDP1c, by using the sitting-drop, vapor-diffusion method
Names used: PDP1 (PDP1r regulatory subunit, PDP1c catalytic subunit); pyruvate dehydrogenase phosphatase; [pyruvate dehydrogenase (acetyl-transferring)]-phosphatase

Gey, U.; Czupalla, C.; Hoflack, B.; Roedel, G.; Krause-Buchholz, U. Yeast pyruvate dehydrogenase complex is regulated by a concerted activity of two kinases and two phosphatases (2008), J. Biol. Chem., 283, 9759-9767.
Organisms: Saccharomyces cerevisiae, Saccharomyces cerevisiae BY4741
Activators (+): Pkp2p (Ygl059wp) and Ppp2p (Ycr079wp), but not Yhr076w, are engaged in the regulation of the pyruvate dehydrogenase complex by affecting the phosphorylation state of subunit Pda1p [Saccharomyces cerevisiae]
Localisation: mitochondrion [Saccharomyces cerevisiae]
Names used: Pda1p (alpha-subunit of the pyruvate dehydrogenase complex) [Saccharomyces cerevisiae]; PDC [Saccharomyces cerevisiae]; pyruvate dehydrogenase complex [Saccharomyces cerevisiae]

Leblanc, P.J.; Mulligan, M.; Antolic, A.; Macpherson, L.; Inglis, J.G.; Martin, D.; Roy, B.D.; Peters, S.J. Skeletal muscle type comparison of pyruvate dehydrogenase phosphatase activity and isoform expression: effects of obesity and endurance training (2008), Am. J. Physiol. Regul. Integr. Comp. Physiol., 295, R1224-R1230.
Organisms: Rattus norvegicus
Protein: Pdp1 (O88483), Pdp2 (O88484)
Inhibitors (-): obesity results in a 46% decrease in PDP activity while PDP isoform content is unchanged, 8 weeks of endurance training lead to a significant 1.4-2.2fold increase in isoform PDP1 activity of all muscle examined from obese rats; obesity results in a 46% decrease in PDP activity while PDP isoform content is unchanged, isoform PDP2 protein content is not affected by obesity or training
Localisation: mitochondrion
Source tissue: heart; kidney; skeletal muscle; skeletal muscle (PDP1 is the predominant isoform expressed in skeletal muscle)
Names used: PDH phosphatase; PDP1 (isoform); PDP2 (isoform); pyruvate dehydrogenase phosphatase

Cameron, J.M.; Maj, M.; Levandovskiy, V.; Barnett, C.P.; Blaser, S.; Mackay, N.; Raiman, J.; Feigenbaum, A.; Schulze, A.; Robinson, B.H. Pyruvate dehydrogenase phosphatase 1 (PDP1) null mutation produces a lethal infantile phenotype (2009), Hum. Genet., 125, 319-326.
Organisms: Homo sapiens
Protein: PDP1 (Q9P0J1), PDP2 (Q9P2J9)
Localisation: mitochondrion
Source tissue: fibroblast
Variants: E93X (the nonsense mutation in the PDP1 gene shows a complete absence of isoform PDP1 protein in mitochondria, PDP2 can compensate for loss of PDP1 protein in a null patient)
Names used: PDP1 (isoform); PDP2 (isoform); pyruvate dehydrogenase phosphatase

McLean, P.; Kunjara, S.; Greenbaum, A.L.; Gumaa, K.; Lopez-Prados, J.; Martin-Lomas, M.; Rademacher, T.W. Reciprocal control of pyruvate dehydrogenase kinase and phosphatase by inositol phosphoglycans. Dynamic state set by "push-pull" system (2008), J. Biol. Chem., 283, 33428-33436.
Organisms: Bos taurus
Protein: PDP1 (P35816)
Substrates and products: [pyruvate dehydrogenase (lipoamide)]-phosphate + H2O -> [pyruvate dehydrogenase (lipoamide)] + phosphate
Metals and ions: Ca2+ (the addition of 0.1 mM Ca2+ alone gives a 6fold increase in basal PDP activity); Mn2+ (about 50% stimulation of activity in the presence of 1 mM Mn2+); Zn2+ (about 70% stimulation of activity in the presence of 0.01 mM Zn2+)
Activators (+): inositol phosphoglycan P-type (linear stimulation)
Inhibitors (-): Zn2+ (about 20% decrease of activity in the presence of 0.01 mM Zn2+; about 20% decrease of activity in the presence of 0.01 mM Zn2+)
Localisation: mitochondrion
Source tissue: heart
Names used: PDP1; PDP2; pyruvate dehydrogenase phosphatase type 1; pyruvate dehydrogenase phosphatase type 2

Kato, J.; Kato, M. Crystallization and preliminary crystallographic studies of the catalytic subunits of human pyruvate dehydrogenase phosphatase isoforms 1 and 2 (2010), Acta Crystallogr. Sect. F, 66, 342-345.
Organisms: Homo sapiens
Protein: PDP1 (Q9P0J1), PDP2 (Q9P2J9)
Localisation: mitochondrion
Crystal structure: hanging-drop method
Cloning: His-tagged SUMO version expressed in Escherichia coli BL21; His-tagged version expressed in Escherichia coli BL21
Purification: immobilized metal ion affinity chromatography (Ni2+), gel filtration
Names used: pyruvate dehydrogenase phosphatase isoform 1; pyruvate dehydrogenase phosphatase isoform 2

Hans, S.K.; Camara, F.; Altiti, A.; Martin-Montalvo, A.; Brautigan, D.L.; Heimark, D.; Larner, J.; Grindrod, S.; Brown, M.L.; Mootoo, D.R. Synthesis of C-glycoside analogues of beta-galactosamine-(1-4)-3-O-methyl-D-chiro-inositol and assay as activator of protein phosphatases PDHP and PP2Calpha (2010), Bioorg. Med. Chem., 18, 1103-1110.
Organisms: Rattus norvegicus
Activators (+): (1S)-1,5-anhydro-1-{[(1R,2R,3R,4S,5S,6S)-2,3,4,5-tetrahydroxy-6-methoxycyclohexyl]methyl}-D-galactitol (i.e. C-INS-2-OH the deaminated analogue of C-INS-2); (1S)-2-amino-1,5-anhydro-2-deoxy-1-{[(1R,2R,3R,4S,5S,6S)-2,3,4,5-tetrahydroxy-6-methoxycyclohexyl]methyl}-D-galactitol (i.e. C-INS-2, the C-glycoside of INS-2); 4-O-beta-D-galactosaminyl-3-O-methyl-D-chiro-inositol (i.e. INS-2, allosteric activation, docking study using crystal structure of the enzyme PDHP1, PDB ID 2PNQ, and mechanism, overview)
Function: physiological function (allosteric activation of pyruvate dehydrogenase phosphatase and protein phosphatase 2Calpha leads to insulin-mimetic and insulin-sensitizing effects)
Names used: PDHP; pyruvate dehydrogenase phosphatase

Love, L.; LeBlanc, P.; Inglis, J.; Bradley, N.; Choptiany, J.; Heigenhauser, G.; Peters, S. The relationship between human skeletal muscle pyruvate dehydrogenase phosphatase activity and muscle aerobic capacity (2011), J. Appl. Physiol., 111, 427-434.
Organisms: Homo sapiens
Function: metabolism (the enzyme is involved in the regulation of pyruvate dehydrogenase performing its activating dephosphorylation, together with phosphorylation and inactivation by pyruvate dehydrogenase kinase, PDK. Pyruvate dehydrogenase phosphatase PDP1 activity and expression is positively correlated with citrate synthase activity, regulation, overview)
Source tissue: skeletal muscle
Names used: PDH phosphatase; PDP; PDP1; pyruvate dehydrogenase phosphatase

Shan, C.; Kang, H.B.; Elf, S.; Xie, J.; Gu, T.L.; Aguiar, M.; Lonning, S.; Hitosugi, T.; Chung, T.W.; Arellano, M.; Khoury, H.J.; Shin, D.M.; Khuri, F.R.; Boggon, T.J.; Fan, J. Tyr-94 phosphorylation inhibits pyruvate dehydrogenase phosphatase 1 and promotes tumor growth (2014), J. Biol. Chem., 289, 21413-21422.
Organisms: Homo sapiens
Natural substrates and products: [pyruvate dehydrogenase (acetyl-transferring)] phosphate + H2O -> [pyruvate dehydrogenase (acetyl-transferring)] + phosphate
Localisation: mitochondrion
Source tissue: A-549 cell; EoL-1 cell; HEL cell; K-562 cell; KG-1A cell; MO-91 cell; MOLM-14 cell; NCI-H1299 cell
Post-translational modification: phosphoprotein (Tyr-94 and Tyr-381phosphorylation through FGFR1 inhibit the enzyme activity by blocking lipoic acid binding)
Variants: Y94F (phosphorylation-deficient mutant. Expression of the mutant in H-1299 cells leads to decreased proliferation under hypoxia and increased oxidative phosphorylation)
Names used: PDP1; pyruvate dehydrogenase phosphatase 1

Kaplon, J.; Zheng, L.; Meissl, K.; Chaneton, B.; Selivanov, V.A.; Mackay, G.; van der Burg, S.H.; Verdegaal, E.M.; Cascante, M.; Shlomi, T.; Gottlieb, E.; Peeper, D.S. A key role for mitochondrial gatekeeper pyruvate dehydrogenase in oncogene-induced senescence (2013), Nature, 498, 109-112.
Organisms: Homo sapiens
Natural substrates and products: [pyruvate dehydrogenase (acetyl-transferring)] phosphate + H2O -> [pyruvate dehydrogenase (acetyl-transferring)] + phosphate
Expression: up-regulated (an oncogene BRAFV600E-induced senescence is accompanied by induction of the pyruvate dehydrogenase phosphatase 2)
Localisation: mitochondrion
Post-translational modification: phosphoprotein
Names used: PDP2; pyruvate dehydrogenase phosphatase 2

Xing, G.; Ren, M.; O'Neill, J.T.; Sharma, P.; Verma, A.; Watson, W.D. Pyruvate dehydrogenase phosphatase1 mRNA expression is divergently and dynamically regulated between rat cerebral cortex, hippocampus and thalamus after traumatic brain injury: a potential biomarker of TBI-induced hyper- and hypo-glycaemia and neuronal vulnerability (2012), Neurosci. Lett., 525, 140-145.
Organisms: Rattus norvegicus
Expression: down-regulated (PDP1 mRNA expression in thalamus and other subcortical regions decrease persistently post controlled cortical impact); up-regulated (controlled cortical impact (CCI) induces a significant increase in PDP1 mRNA expression in ipsilateral cerebral cortex at 4 h and 24 h post CCI that return to basal level 72 h post CCI. PDP1 mRNA level increases transiently in ipsilateral hippocampal dentate gyrus and CA1-3 subfields 4 h post CCI)
Source tissue: cerebral cortex (high expression); dentate gyrus; hippocampus (high expression); thalamus (high expression)
Names used: PDP1; pyruvate dehydrogenase phosphatase1

Heo, H.; Kim, H.; Youm, J.; Cho, S.; Song, I.; Lee, S.; Ko, T.; Kim, N.; Ko, K.; Rhee, B.; Han, J. Mitochondrial pyruvate dehydrogenase phosphatase 1 regulates the early differentiation of cardiomyocytes from mouse embryonic stem cells (2016), Exp. Mol. Med., 48, e254 .
Organisms: Mus musculus
Function: physiological function (in embryonic stem cells, Pdp1 expression is 27fold decreased on differentiation day 8 compared to differentiation day 0, accompanied by suppressed mitochondrial indices, including ATP levels, membrane potential, reactive oxygen species and mitochondrial Ca2+. Pdp1 overexpression significantly enhances the mitochondrial indices and pyruvate dehydrogenase activity and reduces the expression of cardiac differentiation marker mRNA and the cardiac differentiation rate. A knockdown of the Pdp1 gene promotes the expression of cardiac differentiation marker mRNA and the cardiac differentiation rate)
Localisation: mitochondrion
Source tissue: embryonic stem cell

Guo, X.; Niemi, N.; Coon, J.; Pagliarini, D. Integrative proteomics and biochemical analyses define Ptc6p as the Saccharomyces cerevisiae pyruvate dehydrogenase phosphatase (2017), J. Biol. Chem., 292, 11751-11759 .
Organisms: Saccharomyces cerevisiae
Substrates and products: [Pda1]-phosphate + H2O -> [Pda1] + phosphate (enzyme acts on residue S313 of pyruvate dehydrogenase complex E1alpha subunit Pda1)
Function: physiological function (Ptc6 interacts with pyruvate dehydrogenase complex E1alpha subunit Pda1. A Ptc6 deletion mutant exhibits a marked increase in Pda1 S313 phosphorylation)
Localisation: mitochondrion
Names used: Ptc6

Wang, H.; Zhang, L.; Guo, X.; Bai, Y.; Li, Y.X.; Sha, J.; Peng, C.; Wang, Y.L.; Liu, M. MiR-195 modulates oxidative stress-induced apoptosis and mitochondrial energy production in human trophoblasts via flavin adenine dinucleotide-dependent oxidoreductase domain-containing protein 1 and pyruvate dehydrogenase phosphatase regulatory subunit (2018), J. Hypertens., 36, 306-318 .
Organisms: Homo sapiens
Protein: PDPR (Q8NCN5) (pyruvate dehydrogenase phosphatase regulatory subunit)
Function: physiological function (overexpression of small RNA miR-195 results in enhanced apoptosis, decreased mitochondrial membrane potential and cellular ATP content upon hydrogen peroxide stimulation. The effects can be partially rescued by PDPR or flavin adenine dinucleotide-dependent oxidoreductase domain containing protein FOXRED1. In preeclamptic patients, lowered circulating levels of miR-195 are found at early-to-mid gestation and term pregnancy, and marked increases in FOXRED1 and PDPR expression are observed in the placenta when compared with gestational week-matched controls)
Localisation: mitochondrion
Source tissue: HTR-8/SVneo cell; placenta

Barberio, M.D.; Huffman, K.M.; Giri, M.; Hoffman, E.P.; Kraus, W.E.; Hubal, M.J. Pyruvate dehydrogenase phosphatase regulatory gene expression correlates with exercise training insulin sensitivity changes (2016), Med. Sci. Sports Exerc., 48, 2387-2397 .
Organisms: Homo sapiens
Expression: gene expression is correlated to exercise-training
Source tissue: skeletal muscle
Application: medicine (pyruvate dehydrogenase phosphatase regulatory subunit expression at baseline and post-training are both correlated with whole body insulin sensitivity)

Chen, J.; Guccini, I.; Mitri, D.; Brina, D.; Revandkar, A.; Sarti, M.; Pasquini, E.; Alajati, A.; Pinton, S.; Losa, M.; Civenni, G.; Catapano, C.; Sgrignani, J.; Cavalli, A.; DAntuono, R.; Asara, J.; Morandi, A.; Chiarugi, P.; Crotti, S.; Agostini, M. Compartmentalized activities of the pyruvate dehydrogenase complex sustain lipogenesis in prostate cancer (2018), Nat. Genet., 50, 219-228 .
Organisms: Homo sapiens
Localisation: mitochondrion
Source tissue: prostate gland; prostate gland cancer cell (pyruvate dehydrogenase subunit PDHA1 and pyruvate dehydrogenase phosphatase PDP1 are frequently amplified and overexpressed at both the gene and protein levels in prostate tumors)
Application: medicine (pyruvate dehydrogenase subunit PDHA1 and pyruvate dehydrogenase phosphatase PDP1 are frequently amplified and overexpressed at both the gene and protein levels in prostate tumors)

Kono, M.; Yoshida, N.; Maeda, K.; Skinner, N.E.; Pan, W.; Kyttaris, V.C.; Tsokos, M.G.; Tsokos, G.C. Pyruvate dehydrogenase phosphatase catalytic subunit 2 limits Th17 differentiation (2018), Proc. Natl. Acad. Sci. USA, 115, 9288-9293 .
Organisms: Homo sapiens, Mus musculus
Function: physiological function (forced expression of pyruvate dehydrogenase phosphatase catalytic subunit PDP2 in CD4+ cells reduces the in vitro Th17 T-cell differentiation, whereas shRNA-based suppression of PDP2 expression increases in vitro Th17 differentiation and augments experimental autoimmune encephalomyelitis) [Homo sapiens]; physiological function (glycolysis and lactate production in in vitro Th17-polarized T-cells is reduced and the expression of pyruvate dehydrogenase phosphatase catalytic subunit and Pdh enzyme activity are increased in Th17 cells from animals deficient for inducible cAMP early repressor/cAMP response element modulator ICER/CREM. ICER binds to the Pdp2 promoter and suppresses its expression) [Mus musculus]
Expression: down-regulated (inducible cAMP early repressor ICER binds to the Pdp2 promoter and suppresses its expression) [Mus musculus]
Application: medicine (pyruvate dehydrogenase phosphatase catalytic subunit PDP2 expression is decreased in memory Th17 T-cells from patients with systemic lupus erythematosus and forced expression of PDP2 in CD4+ T-cells from patients with systemic lupus erythematosus suppresses Th17 differentiation) [Homo sapiens]